Text mining of the figure suggests these Homo sapiens genes: RNF19B, RNF220, RNF31, IFNAR1, RNF2, RNF168, TYK2, STAT1, IRF9, IFNAR2, JAK1, STAT2, IFIT3, ISG15, RNF213, RNF115

Caption: RNF proteins regulate the JAK-STAT signaling pathway and its downstream ISGs. The antiviral activities of IFN-I are initiated by binding to their cognate receptor IFNAR1 and IFNAR2 to trigger a signaling cascade, namely JAK-STAT pathways. The activated JAKs then trigger the assembly of the ISGF3 complex, which imports into the nucleus to bind ISRE for ISG production. RNF proteins are responsible for positively (green arrows) or negatively (red T-shaped solid line) modulating the JAK-STAT signaling pathway and its downstream ISGs. P, phosphate
Paper: The RING finger protein family in health and disease. Chunmei Cai, et al. Signal Transduct Target Ther. 2022;7:300. PMC9424811, F5
Pathway figure: RING finger protein family in health and disease
